Operon: yknU to yknZ operon
Species: Bacillus subtilis 168
Database: SubtiWiki

Genes in order:
1. yknU (BSU_14320): ABC transporter (ATP-binding protein)
2. yknV (BSU_14330): ABC transporter (membrane protein)
3. yknW (BSU_14340): modulator of ABC transporter assembly
4. yknX (BSU_14350): ABC-type antimicrobial peptide exporter (permease)
5. yknY (BSU_14360): ABC transporter (ATP-binding protein, exporter)
6. yknZ (BSU_14370): ABC transporter (permease)
